Pathway: oxidative phosphorylation
Organism: Osphranter robustus (Wallaroo) (Macropus robustus)

Class: Energy metabolism

Member: Cytochrome c oxidase subunit 1, gene MT-CO1, UniProt P92661, EC 7.1.1.9
  4 Fe(II)-[cytochrome c] + O2 + 8 H(+)(in) => 4 Fe(III)-[cytochrome c] + 2 H2O + 4 H(+)(out) [RHEA:11436]
  Cofactors: heme, Cu cation
  Location: Mitochondrion inner membrane; Multi-pass membrane protein
  Function: Component of the cytochrome c oxidase, the last enzyme in the mitochondrial electron transport chain which drives oxidative phosphorylation. The respiratory chain contains 3 multisubunit complexes succinate dehydrogenase (complex II, CII), ubiquinol-cytochrome c oxidoreductase (cytochrome b-c1 complex, complex III, CIII) and cytochrome c oxidase (complex IV, CIV), that cooperate to transfer electrons derived from NADH and succinate to molecular oxygen, creating an electrochemical gradient over the inner membrane that drives transmembrane transport and the ATP synthase. Cytochrome c oxidase is the component of the respiratory chain that catalyzes the reduction of oxygen to water. Electrons originating from reduced cytochrome c in the intermembrane space (IMS) are transferred via the dinuclear copper A center (CU(A)) of subunit 2 and heme A of subunit 1 to the active site in subunit 1, a binuclear center (BNC) formed by heme A3 and copper B (CU(B)). The BNC reduces molecular oxygen to 2 water molecules using 4 electrons from cytochrome c in the IMS and 4 protons from the mitochondrial matrix.
  Evidence for the pathway: by similarity
